cyanophycin synthase (L-arginine-adding)
EC 6.3.2.30
Class: Ligases > Forming carbon-nitrogen bonds > Acid-D-amino-acid ligases (peptide synthases)
Systematic name: cyanophycin:L-arginine ligase (ADP-forming)
Also called: CphA (ambiguous); CphA1 (ambiguous); CphA2 (ambiguous); cyanophycin synthetase (ambiguous); multi-L-arginyl-poly-L-aspartate synthase (ambiguous)

Reaction
- ATP + [L-Asp(4-L-Arg)]n-L-Asp + L-Arg = ADP + phosphate + [L-Asp(4-L-Arg)]n+1

Reactions in KEGG
- ATP + [L-Asp(4-L-Arg)]n-L-Asp + L-Arginine <=> ADP + Orthophosphate + [L-Asp(4-L-Arg)]n+1 (R09593)

Substrates
- ATP; [L-Asp(4-L-Arg)]n-L-Asp; L-Arg

Products
- ADP; phosphate; [L-Asp(4-L-Arg)]n+1

Comment
- Requires Mg2+ for activity. Both this enzyme and EC 6.3.2.29, cyanophycin synthase (L-aspartate-adding), are required for the elongation of cyanophycin, which is a protein-like cell inclusion that is unique to cyanobacteria and acts as a temporary nitrogen store [2]. Both enzymes are found in the same protein but have different active sites [2,4]. Both L-Asp and L-Arg must be present before either enzyme will display significant activity [2]. Canavanine and lysine can be incoporated into the polymer instead of arginine [2].

Orthologs
- cyanophycin synthetase (cphA, K03802)

History
- EC 6.3.2.30 created 2007

References
- Aboulmagd E et al. Molecular characterization of the cyanophycin synthetase from Synechocystis sp. strain PCC6308. Arch Microbiol 174:297-306 (2000) PMID:11131019
- Aboulmagd E et al. Purification of Synechocystis sp. strain PCC6308 cyanophycin synthetase and its characterization with respect to substrate and primer specificity. Appl Environ Microbiol 67:2176-82 (2001) PMID:11319097
- Allen MM et al. Cyanophycin granule polypeptide formation and degradation in the cyanobacterium Aphanocapsa 6308. J Bacteriol 141:687-93 (1980) PMID:6767688
- Berg H et al. Biosynthesis of the cyanobacterial reserve polymer multi-L-arginyl-poly-L-aspartic acid (cyanophycin): mechanism of the cyanophycin synthetase reaction studied with synthetic primers. Eur J Biochem 267:5561-70 (2000) PMID:10951215
- Ziegler K et al. Cyanophycin synthetase-like enzymes of non-cyanobacterial eubacteria: characterization of the polymer produced by a recombinant synthetase of Desulfitobacterium hafniense. Z Naturforsch [C] 57:522-9 (2002) PMID:12132696
- Ziegler K et al. Molecular characterization of cyanophycin synthetase, the enzyme catalyzing the biosynthesis of the cyanobacterial reserve material multi-L-arginyl-poly-L-aspartate (cyanophycin). Eur J Biochem 254:154-9 (1998) PMID:9652408
